# Methyl methanesulfonate
KEGG compound C19181
Also called: MMS

Properties
Formula: C2H6O3S
Exact mass: 110.0038
Mol weight: 110.13

Cross-references
CAS: 66-27-3
PubChem: 124489853
ChEBI: 25255
